2,3-bis(4-hydroxyphenyl)-propionitrile
Mus musculus, Comparative Toxicogenomics Database, MeSH C486182

2,3-bis(4-hydroxyphenyl)-propionitrile results in increased expression of mRNA:
- Esr2 (PMID 15236189)
- Tac1 (PMID 19627578)

2,3-bis(4-hydroxyphenyl)-propionitrile results in increased expression of protein:
- Esr2 (PMID 27634370)
- Sod2 (PMID 21215799)

2,3-bis(4-hydroxyphenyl)-propionitrile results in increased expression of protein alternative form:
- Esr2 (PMID 27634370)

Interactions in context:
- 2,3-bis(4-hydroxyphenyl)-propionitrile promotes the reaction [Chlorodiphenyl (54% Chlorine) results in decreased expression of BCL2 protein] (PMID 24216299)
- 2,3-bis(4-hydroxyphenyl)-propionitrile promotes the reaction [Chlorodiphenyl (54% Chlorine) results in increased activity of CASP3 protein] (PMID 24216299)
- 2,3-bis(4-hydroxyphenyl)-propionitrile promotes the reaction [perfluorooctane sulfonic acid results in increased cleavage of CASP3 protein] (PMID 34303733)
- 2,3-bis(4-hydroxyphenyl)-propionitrile promotes the reaction [Chlorodiphenyl (54% Chlorine) results in decreased expression of CCND1 protein] (PMID 24216299)
- 2,3-bis(4-hydroxyphenyl)-propionitrile promotes the reaction [perfluorooctane sulfonic acid results in decreased expression of CCND1 protein] (PMID 34303733)
- 2,3-bis(4-hydroxyphenyl)-propionitrile binds to and results in increased activity of ESR2 protein (PMID 18499763)
- [2,3-bis(4-hydroxyphenyl)-propionitrile binds to and results in increased activity of ESR2 protein] which results in increased secretion of Bicarbonates (PMID 18499763)
- ESR2 protein affects the reaction [2,3-bis(4-hydroxyphenyl)-propionitrile results in increased expression of SOD2 protein] (PMID 23526725)
- ESR2 protein affects the susceptibility to 2,3-bis(4-hydroxyphenyl)-propionitrile (PMID 23526725)
- ESR2 protein alternative form inhibits the reaction [2,3-bis(4-hydroxyphenyl)-propionitrile results in increased expression of ESR2 protein] (PMID 27634370)
- 2,3-bis(4-hydroxyphenyl)-propionitrile inhibits the reaction [Lipopolysaccharides results in increased expression of IL12A protein] (PMID 30017638)
- [2,3-bis(4-hydroxyphenyl)-propionitrile co-treated with Toluene 2,4-Diisocyanate] results in increased expression of IL33 protein (PMID 30445053)
- 2,3-bis(4-hydroxyphenyl)-propionitrile inhibits the reaction [Toluene 2,4-Diisocyanate results in increased expression of IL33 protein] (PMID 30017638)
- 2,3-bis(4-hydroxyphenyl)-propionitrile promotes the reaction [perfluorooctane sulfonic acid results in decreased phosphorylation of MAPK1 protein] (PMID 34303733)
- 2,3-bis(4-hydroxyphenyl)-propionitrile promotes the reaction [perfluorooctane sulfonic acid results in decreased phosphorylation of MAPK3 protein] (PMID 34303733)
- [4,4',4''-(4-propyl-((1)H)-pyrazole-1,3,5-triyl) tris-phenol co-treated with 2,3-bis(4-hydroxyphenyl)-propionitrile] results in decreased expression of POMC mRNA (PMID 29092056)
- 2,3-bis(4-hydroxyphenyl)-propionitrile inhibits the reaction [Lipopolysaccharides results in increased expression of TNF protein] (PMID 30017638)

Effects on cell and tissue processes:
- 2,3-bis(4-hydroxyphenyl)-propionitrile promotes the reaction [perfluorooctane sulfonic acid results in increased apoptotic process], in Spermatocytes, Cell Line (PMID 34303733)
- 2,3-bis(4-hydroxyphenyl)-propionitrile affects the reaction [PTK2B protein affects bone mineralization], in Skull, Osteoclasts (PMID 29428397)
- 2,3-bis(4-hydroxyphenyl)-propionitrile inhibits the reaction [Hydrogen Peroxide affects cell death in response to hydrogen peroxide], in Myoblasts, Cells, Cultured (PMID 23526725)
- ESR2 protein affects the reaction [2,3-bis(4-hydroxyphenyl)-propionitrile inhibits the reaction [Hydrogen Peroxide affects cell death in response to hydrogen peroxide]], in Myoblasts, Cells, Cultured (PMID 23526725)
- 2,3-bis(4-hydroxyphenyl)-propionitrile promotes the reaction [perfluorooctane sulfonic acid results in decreased cellular metabolic process], in Spermatocytes, Cell Line (PMID 34303733)
- [2,3-bis(4-hydroxyphenyl)-propionitrile co-treated with Toluene 2,4-Diisocyanate] results in increased dendritic cell migration, in Lung (PMID 30445053)
- [2,3-bis(4-hydroxyphenyl)-propionitrile co-treated with Toluene 2,4-Diisocyanate] results in increased eosinophil migration, in Lung (PMID 30445053)
- [2,3-bis(4-hydroxyphenyl)-propionitrile co-treated with Toluene 2,4-Diisocyanate] results in increased inflammatory response, in Lung (PMID 30445053)
- 2,3-bis(4-hydroxyphenyl)-propionitrile affects negative regulation of cell population proliferation, in Myoblasts, Cells, Cultured (PMID 23526725)
- 2,3-bis(4-hydroxyphenyl)-propionitrile results in increased negative regulation of cell population proliferation, in Spermatocytes, Cell Line (PMID 30196065)
- [2,3-bis(4-hydroxyphenyl)-propionitrile results in increased susceptibility to [bisphenol A co-treated with 4,4'-bisphenol F co-treated with bisphenol S]] which results in increased negative regulation of cell population proliferation, in Spermatocytes, Cell Line (PMID 30196065)
- [2,3-bis(4-hydroxyphenyl)-propionitrile results in increased susceptibility to bisphenol A] which results in increased negative regulation of cell population proliferation, in Spermatocytes, Cell Line (PMID 30196065)
- [2,3-bis(4-hydroxyphenyl)-propionitrile results in increased susceptibility to bisphenol S] which results in increased negative regulation of cell population proliferation, in Spermatocytes, Cell Line (PMID 30196065)
- 4,4'-bisphenol F promotes the reaction [2,3-bis(4-hydroxyphenyl)-propionitrile results in increased negative regulation of cell population proliferation], in Spermatocytes, Cell Line (PMID 30196065)
- [bisphenol A co-treated with 4,4'-bisphenol F co-treated with bisphenol S] promotes the reaction [2,3-bis(4-hydroxyphenyl)-propionitrile results in increased negative regulation of cell population proliferation], in Spermatocytes, Cell Line (PMID 30196065)
- bisphenol A promotes the reaction [2,3-bis(4-hydroxyphenyl)-propionitrile results in increased negative regulation of cell population proliferation], in Spermatocytes, Cell Line (PMID 30196065)
- bisphenol S promotes the reaction [2,3-bis(4-hydroxyphenyl)-propionitrile results in increased negative regulation of cell population proliferation], in Spermatocytes, Cell Line (PMID 30196065)
- ESR2 protein affects the reaction [2,3-bis(4-hydroxyphenyl)-propionitrile affects negative regulation of cell population proliferation], in Myoblasts, Cells, Cultured (PMID 23526725)
- 2,3-bis(4-hydroxyphenyl)-propionitrile results in decreased voltage-gated potassium channel activity, in Pancreas, Insulin-Secreting Cells (PMID 31250031)
- 2,3-bis(4-hydroxyphenyl)-propionitrile results in decreased voltage-gated sodium channel activity, in Pancreas, Insulin-Secreting Cells (PMID 31250031)
